EC 3.5.99.7: 1-aminocyclopropane-1-carboxylate deaminase (BRENDA) (part 2 of 6)
Reaction: 1-aminocyclopropane-1-carboxylate + H2O = 2-oxobutanoate + NH3

Protein in Cyberlindnera saturnus: studied in [Honma 1978, Yao 1995, Minami 1998, Yao 2000, Grichko 2000, Nascimento 2014]; Q7M523 [Ose 2003]
Reaction and mechanism in Cyberlindnera saturnus: 1-aminocyclopropane-1-carboxylate + H2O = 2-oxobutanoate + NH3 (mechanism) [Yao 2000, Ose 2003]
Natural substrates and products in Cyberlindnera saturnus: 1-aminocyclopropane-1-carboxylate + H2O -> 2-oxobutanoate + NH3 [Nascimento 2014]
Substrates and products in Cyberlindnera saturnus: 1-aminocyclopropane-1-carboxylate + H2O -> 2-oxobutanoate + NH3 [Honma 1978, Yao 1995, Minami 1998]; coronamic acid + H2O -> 2-oxobutanoate + NH3 (DL-coronamic acid) [Minami 1998]; D-Ser + H2O -> ? [Minami 1998]; D-cystine + H2O -> ? [Nascimento 2014]; D-serine + H2O -> ? [Nascimento 2014]; DL-coronamic acid + H2O -> ? [Nascimento 2014]; beta-chloro-D-alanine and O-acetyl-D-serine are not a functional substrate [Nascimento 2014]
Cofactors in Cyberlindnera saturnus: pyridoxal 5'-phosphate [Honma 1978, Yao 2000]
Inhibitors (-) in Cyberlindnera saturnus: D-Ala [Minami 1998]; D-Ser [Minami 1998]; homoserine [Minami 1998]; L-2-aminobutanoate [Minami 1998]; L-Ala [Minami 1998]; L-Ser [Minami 1998]
KM in Cyberlindnera saturnus: 2.6 mM for 1-aminocyclopropane-1-carboxylate [Honma 1978, Minami 1998]; 2.6 mM for 1-aminocyclopropane-1-carboxylate (pH and temperature not specified in the publication) [Nascimento 2014]
Specific activity in Cyberlindnera saturnus: 1.38 µmol/min/mg [Honma 1978]
Variants in Cyberlindnera saturnus: K51T (crystal structure in complex with substrate) [Ose 2003]; Y295F (crystal structure in complex with substrate) [Ose 2003]
Subunits in Cyberlindnera saturnus: dimer (2 * 40000, SDS-PAGE) [Minami 1998]
Molecular weight in Cyberlindnera saturnus: 69000 Da (gel filtration, disc gel electrophoresis) [Honma 1978, Minami 1998]; 40000 Da (2 * 40000, SDS-PAGE) [Minami 1998]
pH optimum in Cyberlindnera saturnus: 8-9 [Honma 1978]
Crystal structure in Cyberlindnera saturnus: mutants K51T and Y295F in complex with substrate [Ose 2003]
Cloning in Cyberlindnera saturnus: subcloned into pET-11d and expressed in Escherichia coli [Minami 1998]
Application in Cyberlindnera saturnus: agriculture (ability of transgenic tomato plants expressing the enzyme under different promoters to grow in the presence of metal ions) [Grichko 2000]
Names used in Cyberlindnera saturnus: ACC deaminase [Nascimento 2014]; AcdS [Nascimento 2014]

Protein in Pseudomonas fluorescens: studied in [Penrose 1997, Shaharoona 2006, Shaharoona 2007, Jalili 2008, Shahzad 2010, Chinnadurai 2009]; strain FY32 [Farajzadeh 2010]; acdS (Q51813) [Singh 2015]
Natural substrates and products in Pseudomonas fluorescens: 1-aminocyclopropane-1-carboxylate + H2O -> 2-oxobutyrate + NH3 (the enzyme converts the precursor of ethylene production to 2-oxobutanoate and abolishes the response to ethylene in etiolated pea seedlings, which occurs after application of 1-aminocyclopropane-1-carboxylate in absence of the ACC deaminase, overview) [Shaharoona 2007]; 1-aminocyclopropane-1-carboxylate + H2O -> 2-oxobutanoate + NH3 (a precursor for ethylene production in plants) [Jalili 2008]; ACC deaminase stimulates root growth of plants in a coordinated fashion. Bacterial isolates with ACC deaminase activity reduce seed germination and root length in Canola cultivars under stress by treatment with the bacterial suspension. [Jalili 2008]; ACC deaminase-producing bacteria are able to inhibit the effect of ethylene on the auxin transduction pathway [Jalili 2008]; 1-aminocyclopropane-1-carboxylate + H2O -> 2-oxobutanoate + NH3 [Farajzadeh 2010, Singh 2015]
Substrates and products in Pseudomonas fluorescens: 1-aminocyclopropane-1-carboxylate + H2O -> 2-oxobutanoate + NH3 [Penrose 1997, Shahzad 2010, Chinnadurai 2009]; 1-aminocyclopropane-1-carboxylate + H2O -> 2-oxobutyrate + NH3 [Shaharoona 2007]
Metals and ions in Pseudomonas fluorescens: The bacteria are able to utilize 1-aminocyclopropane-1-carboxylate as the sole N-source, at a concentration of 5 g/l of NaCl [Jalili 2008]
Specific activity in Pseudomonas fluorescens: 2.092, ACC deaminase acitivity in strain 196 (micromol alpha-keto butyrate/mg/h) [Jalili 2008]; 2.726, ACC deaminase acitivity in strain 79 (micromol alpha-keto butyrate/mg/h) [Jalili 2008]; 3.508, ACC deaminase acitivity in strain 169 (micromol alpha-keto butyrate/mg/h) [Jalili 2008]; 0.0054 µmol/min/mg (pH and temperature not specified in the publication) [Chinnadurai 2009]
Function in Pseudomonas fluorescens: physiological function (inoculation of Mesorhizobium ciceri with the bacterial isolate exhibiting ACC-deaminase activity results in an increase in root weight, shoot weight, number of pods and grain yield) [Shahzad 2010]; physiological function (ACC deaminase producing bacterial inoculants enhance shoot and root length of rice) [Chinnadurai 2009]; evolution (comparative analysis of 1-aminocyclopropane-1-carboxylate (ACC) deaminase in selected plant growth promoting rhizobacteria (PGPR). The sequence and phylogenetic analysis of ACCD producing PGPR species represents the common conserved domain belonging to the tryptophan synthase beta subunit-like PLP-dependent enzymes superfamily and closely related to each other. The predicted homology models of ACCD of PGPR have similar protein structure with similar folds often share similar function. This analysis represents the evolutionary conservation and same biochemical function of ACCD producing plant growth-promoting rhizobacteria) [Singh 2015]; predicted secondary structure and structure homology modelling using the structure of Cyberlindnera saturnus (PDB ID 1j0d) as template [Singh 2015]; physiological function (1-aminocyclopropane-1-carboxylate (ACC) deaminase promotes plant growth by sequestering and cleaving the ethylene precursor ACC to 2-oxobutyrate and ammonium. Many plant growth promoting rhizobacteria producing 1-aminocyclopropane-1-carboxylate (ACC) deaminase as a source of nitrogen has an eminent role in plant nutrition) [Singh 2015]
Source tissue in Pseudomonas fluorescens: cell culture [Jalili 2008]
Cloning in Pseudomonas fluorescens: expressed in Escherichia coli strain DH5alpha [Farajzadeh 2010]; gene acdS, sequence comparisons and phylogenetic analysis [Singh 2015]
Application in Pseudomonas fluorescens: agriculture (inoculation of Zea mays or Vigna radiata with isolate of Pseudomonas fluorescens showing high enzymic activity results in 1.6fold increase in fresh biomass of seedling, root and shoot growth as well as nodulation are promoted) [Shaharoona 2006]
Names used in Pseudomonas fluorescens: ACC-deaminase [Shaharoona 2007, Shahzad 2010]; ACC deaminase [Jalili 2008, Farajzadeh 2010, Chinnadurai 2009, Singh 2015]; ACCD [Chinnadurai 2009, Singh 2015]; AcdS [Singh 2015]

Protein in Enterobacter cloacae: studied in [Penrose 1997, Penrose 2001, Grichko 2000]; strain CAL2 and strain UW4 [Shah 1998]; expression in Lycopersicon esculentum [Grichko 2005]; recovered from the rhizosphere of Jatropha sp., gene acdS [Jha 2012]; acdS (Q9ZHW3) [Gontia-Mishra 2017]
Natural substrates and products in Enterobacter cloacae: 1-aminocyclopropane-1-carboxylate + H2O -> 2-oxobutanoate + NH3 [Penrose 1997, Jha 2012, Gontia-Mishra 2017]; 1-aminocyclopropane-1-carboxylate + H2O -> 2-oxobutanoate + NH3 (the plant growth-promoting rhizobacteria stimulate plant growth through the activity of 1-aminocyclopropane-1-carboxylate deaminase) [Shah 1998]
Substrates and products in Enterobacter cloacae: 1-aminocyclopropane-1-carboxylate + H2O -> 2-oxobutanoate + NH3 [Shah 1998]
Cofactors in Enterobacter cloacae: pyridoxal 5'-phosphate (tightly bound to the enzyme in the amount of approximately one molecule per subunit) [Jha 2012]
Metals and ions in Enterobacter cloacae: K2HPO4 (results in highest activity) [Jha 2012]
KM in Enterobacter cloacae: 2.08 mM for 1-aminocyclopropane-1-carboxylate (pH 7.5, 30°C) [Jha 2012]
Function in Enterobacter cloacae: evolution (ACC deaminase producing plant growth promoting rhizobacteria (PGPR) are isolated from the rhizosphere of Triticum aestivum var. Lok-1 and identified using 16S rRNA gene sequence analysis. Isolates are evaluated for various direct and indirect plant growth promoting (PGP) traits. 38 ACC deaminase producing PGPR are isolated which belonged to 12 distinct genera and falling into four phyla gamma-proteobacteria, beta-proteobacteria, Flavobacteria and Firmicutes. Klebsiella sp. is the most abundant genera and followed by Enterobacter sp.) [Gontia-Mishra 2017]; metabolism (all the PGPR isolates register phosphate and zinc solubilization accompanied by drop in pH of the medium) [Gontia-Mishra 2017]
Subunits in Enterobacter cloacae: multimer (x * 35000-42000, SDS-PAGE) [Jha 2012]
pH optimum in Enterobacter cloacae: 7.5 [Jha 2012]
Temperature optimum in Enterobacter cloacae: 28 °C [Jha 2012]
Temperature range in Enterobacter cloacae: 25-50 °C (activity range, optimum activity at 28°C, rapid decrease in activity above 30°C, no activity at 60°C) [Jha 2012]
Cloning in Enterobacter cloacae: expression in Escherichia coli [Shah 1998]; gene acdS, DNA and amino acid sequence determination, phylogenetic analysis using 16S RNA genetic sequence [Jha 2012]; gene acdS, DNA and amino acid sequence determination and analysis, genotyping [Gontia-Mishra 2017]
Purification in Enterobacter cloacae: native enzyme by ammonium sulfate fractionation, and anion exchange chromatography [Jha 2012]
Application in Enterobacter cloacae: agriculture (in presence of enzyme-containing bacteria, growth of canola seedlings is enhanced and the 1-aminocyclopropane-1-carboxylic acid levels in these roots are lowered) [Penrose 2001]; agriculture [Grichko 2000]; agriculture (expression of enzyme in Lycopersicon esculentum yields plant showing a very healthy and more productive phenotype compared to wild-type. Transgenic plants have a higher chlorophyll content, and transgenic fruits show higher lycopene and beta-carotene content. Expression using promoters rolD or 35S is most effective, leading to larger roots, higher chlorophyll leaf and protein content, and increased average fruit weight) [Grichko 2005]
Names used in Enterobacter cloacae: ACC deaminase [Jha 2012, Gontia-Mishra 2017]; ACC-deaminase [Jha 2012]; formerly EC 4.1.99.4 [Jha 2012]

Protein in Methylobacterium radiotolerans: B9W0P4 [Chinnadurai 2009]; acdS (B1M5C5) [Fedorov 2013]; studied in [Nascimento 2014]
Natural substrates and products in Methylobacterium radiotolerans: 1-aminocyclopropane-1-carboxylate + H2O -> 2-oxobutanoate + NH3 [Fedorov 2013, Nascimento 2014]
Substrates and products in Methylobacterium radiotolerans: 1-aminocyclopropane-1-carboxylate + H2O -> 2-oxobutanoate + NH3 [Chinnadurai 2009]; D-cystine + H2O -> ? [Nascimento 2014]; L-cystine + H2O -> ? [Nascimento 2014]
Cofactors in Methylobacterium radiotolerans: pyridoxal 5'-phosphate [Fedorov 2013]
KM in Methylobacterium radiotolerans: 1.8 mM for 1-aminocyclopropane-1-carboxylate (at pH 8.0 and 30°C) [Fedorov 2013]; 1.8 mM for 1-aminocyclopropane-1-carboxylate (pH and temperature not specified in the publication) [Nascimento 2014]
kcat in Methylobacterium radiotolerans: 1.1 s-1 for 1-aminocyclopropane-1-carboxylate (at pH 8.0 and 30°C) [Fedorov 2013]
kcat/KM in Methylobacterium radiotolerans: 0.61 mM-1 s-1 for 1-aminocyclopropane-1-carboxylate (at pH 8.0 and 30°C) [Fedorov 2013]
Specific activity in Methylobacterium radiotolerans: 0.0057 µmol/min/mg (pH and temperature not specified in the publication) [Chinnadurai 2009]; 0.44 µmol/min/mg (purified enzyme, at pH 8.0 and 30°C) [Fedorov 2013]
Function in Methylobacterium radiotolerans: physiological function (ACC deaminase producing bacterial inoculants enhance shoot and root length of rice) [Chinnadurai 2009]
Subunits in Methylobacterium radiotolerans: homotetramer (4 * 36000, SDS-PAGE) [Fedorov 2013]
Molecular weight in Methylobacterium radiotolerans: 36000 Da (4 * 36000, SDS-PAGE) [Fedorov 2013]; 144000 Da (gel filtration) [Fedorov 2013]
pH optimum in Methylobacterium radiotolerans: 8 [Fedorov 2013]
Temperature optimum in Methylobacterium radiotolerans: 45 °C [Fedorov 2013]
Cloning in Methylobacterium radiotolerans: expressed in Escherichia coli Rosetta(DE3) cells [Fedorov 2013]
Purification in Methylobacterium radiotolerans: Ni-NTA agarose column chromatography [Fedorov 2013]
Names used in Methylobacterium radiotolerans: ACC deaminase [Chinnadurai 2009, Fedorov 2013, Nascimento 2014]; ACCD [Chinnadurai 2009]; AcdS [Fedorov 2013, Nascimento 2014]

Protein in Methylobacterium nodulans: acdS (B8IP05) [Fedorov 2013]; studied in [Nascimento 2014]
Natural substrates and products in Methylobacterium nodulans: 1-aminocyclopropane-1-carboxylate + H2O -> 2-oxobutanoate + NH3 [Fedorov 2013, Nascimento 2014]
Substrates and products in Methylobacterium nodulans: D-cystine + H2O -> ? [Nascimento 2014]; L-cystine + H2O -> ? [Nascimento 2014]
Cofactors in Methylobacterium nodulans: pyridoxal 5'-phosphate [Fedorov 2013]
KM in Methylobacterium nodulans: 0.8 mM for 1-aminocyclopropane-1-carboxylate (at pH 8.0 and 30°C) [Fedorov 2013]; 0.8 mM for 1-aminocyclopropane-1-carboxylate (pH and temperature not specified in the publication) [Nascimento 2014]
kcat in Methylobacterium nodulans: 1.86 s-1 for 1-aminocyclopropane-1-carboxylate (at pH 8.0 and 30°C) [Fedorov 2013]
kcat/KM in Methylobacterium nodulans: 2.33 mM-1 s-1 for 1-aminocyclopropane-1-carboxylate (at pH 8.0 and 30°C) [Fedorov 2013]
Specific activity in Methylobacterium nodulans: 0.74 µmol/min/mg (purified enzyme, at pH 8.0 and 30°C) [Fedorov 2013]
Subunits in Methylobacterium nodulans: homotetramer (4 * 36000, SDS-PAGE) [Fedorov 2013]
Molecular weight in Methylobacterium nodulans: 36000 Da (4 * 36000, SDS-PAGE) [Fedorov 2013]; 144000 Da (gel filtration) [Fedorov 2013]
pH optimum in Methylobacterium nodulans: 8 [Fedorov 2013]
Temperature optimum in Methylobacterium nodulans: 50 °C [Fedorov 2013]
Cloning in Methylobacterium nodulans: expressed in Escherichia coli Rosetta(DE3) cells [Fedorov 2013]
Purification in Methylobacterium nodulans: Ni-NTA agarose column chromatography [Fedorov 2013]
Names used in Methylobacterium nodulans: ACC deaminase [Fedorov 2013, Nascimento 2014]; AcdS [Fedorov 2013, Nascimento 2014]

Protein in Azospirillum lipoferum: acdS (Q1G755) (gene acdS) [Prigent-Combaret 2008]; E0Y9H8 [Esquivel-Cote 2010]; acdS (Q1G755) [Singh 2015]
Natural substrates and products in Azospirillum lipoferum: 1-aminocyclopropane-1-carboxylate + H2O -> 2-oxobutyrate + NH3 (deamination of the ethylene precursor in plants, regulation of enzyme activity involving the lrp-like leucine-responsive regulatory gene, called acdR, overview) [Prigent-Combaret 2008]; 1-aminocyclopropane-1-carboxylate + H2O -> 2-oxobutanoate + NH3 [Singh 2015]
Substrates and products in Azospirillum lipoferum: 1-aminocyclopropane-1-carboxylate + H2O -> 2-oxobutyrate + NH3 [Prigent-Combaret 2008]; 1-aminocyclopropane-1-carboxylate + H2O -> 2-oxobutanoate + NH3 [Esquivel-Cote 2010]
Specific activity in Azospirillum lipoferum: semi-quantitative expression analysis of gene acdS [Prigent-Combaret 2008]
Function in Azospirillum lipoferum: evolution (comparative analysis of 1-aminocyclopropane-1-carboxylate (ACC) deaminase in selected plant growth promoting rhizobacteria (PGPR). The sequence and phylogenetic analysis of ACCD producing PGPR species represents the common conserved domain belonging to the tryptophan synthase beta subunit-like PLP-dependent enzymes superfamily and closely related to each other. The predicted homology models of ACCD of PGPR have similar protein structure with similar folds often share similar function. This analysis represents the evolutionary conservation and same biochemical function of ACCD producing plant growth-promoting rhizobacteria) [Singh 2015]; predicted secondary structure and structure homology modelling using the structure of Cyberlindnera saturnus (PDB ID 1f2d) as template [Singh 2015]; physiological function (1-aminocyclopropane-1-carboxylate (ACC) deaminase promotes plant growth by sequestering and cleaving the ethylene precursor ACC to 2-oxobutyrate and ammonium. Many plant growth promoting rhizobacteria producing 1-aminocyclopropane-1-carboxylate (ACC) deaminase as a source of nitrogen has an eminent role in plant nutrition) [Singh 2015]
Cloning in Azospirillum lipoferum: gene acdS, DNA and amino acid sequence determination and analysis, gene mapping and phylogenetic analysis, fate of the acdS/acdR locus during phenotypic variation in Azospirillum lipoferum 4B [Prigent-Combaret 2008]; expressed in Escherichia coli DH5alpha cells [Esquivel-Cote 2010]; gene acdS, sequence comparisons and phylogenetic analysis [Singh 2015]
Application in Azospirillum lipoferum: agriculture (Azospirillum lipoferum strain AZm5 containing ACC deaminase activity improves the growth and physiology of tomato (Solanum lycopersicum) plants under a deficiency of and medium doses of nitrogenous fertilizers) [Esquivel-Cote 2010]
Names used in Azospirillum lipoferum: AcdS [Prigent-Combaret 2008, Singh 2015]; 1-aminocyclopropane-1-carboxylic acid deaminase [Esquivel-Cote 2010]; ACC deaminase [Esquivel-Cote 2010, Singh 2015]; ACCD [Singh 2015]

Protein in Amycolatopsis methanolica: A0A076MQB4 [Ekimova 2015]
Natural substrates and products in Amycolatopsis methanolica: 1-aminocyclopropane-1-carboxylate + H2O -> 2-oxobutanoate + NH3 [Ekimova 2015]
Substrates and products in Amycolatopsis methanolica: 1-aminocyclopropane-1-carboxylate + H2O -> 2-oxobutanoate + NH3 (high substrate specificity of enzyme ACCD) [Ekimova 2015]; ACC deaminase activity is detected by the following three methods: 2-oxobutyrate production in the coupled reaction with lactate dehydrogenase and NADH, 2-oxobutyrate production by the colorimetric method, and production of ammonium ions in the coupled reaction with glutamate dehydrogenase [Ekimova 2015]
KM in Amycolatopsis methanolica: Michaelis-Menten kinetics [Ekimova 2015]; 1.7 mM for 1-aminocyclopropane-1-carboxylate (pH 8.5, 60°C, recombinant His-tagged enzyme) [Ekimova 2015]
kcat in Amycolatopsis methanolica: 0.085 s-1 for 1-aminocyclopropane-1-carboxylate (pH 8.5, 60°C, recombinant His-tagged enzyme) [Ekimova 2015]
kcat/KM in Amycolatopsis methanolica: 0.05 mM-1 s-1 for 1-aminocyclopropane-1-carboxylate (pH 8.5, 60°C, recombinant His-tagged enzyme) [Ekimova 2015]
Function in Amycolatopsis methanolica: physiological function (one of the key mechanisms of the effect of bacteria on plant growth and development is their ability to reduce the level of ethylene due to the activity of 1-aminocyclopropanex021-carboxylate deaminase (ACCD). This enzyme catalyzes the hydrolysis of 1-aminocyclopropanex021-carboxylate (ACC), which is an immediate precursor in ethylene biosynthesis, to 2-oxobutyrate and ammonium ions. ACCDx02possessing bacteria contribute to the enhancement of plant resistance to such negative impacts as drought, soil salinity, heavy metal pollution, and the presence of phytopathogens. Amycolatopsis methanolica is a freex02living soil bacterium, apparently not directly associated with plant surface) [Ekimova 2015]
Subunits in Amycolatopsis methanolica: homotetramer (4 * 36000, recombinant His-tagged enzyme, SDS-PAGE) [Ekimova 2015]
Molecular weight in Amycolatopsis methanolica: 144000 Da (recombinant His-tagged enzyme, gel filtration) [Ekimova 2015]
pH optimum in Amycolatopsis methanolica: 8.5 [Ekimova 2015]
Temperature optimum in Amycolatopsis methanolica: 60 °C [Ekimova 2015]
Cloning in Amycolatopsis methanolica: gene acdS, phylogenetic tree, recombinant expression of His-tagged enzyme in Escherichia coli strain Rosetta [Ekimova 2015]
Purification in Amycolatopsis methanolica: recombinant His-tagged enzyme from Escherichia coli strain Rosetta by metal chelate affinity chromatography [Ekimova 2015]
Names used in Amycolatopsis methanolica: ACCD [Ekimova 2015]; AcdS [Ekimova 2015]; AMETH_2787 (locus name) [Ekimova 2015]

Protein in Penicillium citrinum: studied in [Penrose 1997, Jia 2000, Nascimento 2014]; acd (Q9P964) [Pramanik 2022]
Natural substrates and products in Penicillium citrinum: 1-aminocyclopropane-1-carboxylate + H2O -> 2-oxobutanoate + NH3 [Nascimento 2014]
Substrates and products in Penicillium citrinum: 1-aminocyclopropane-1-carboxylate + H2O -> 2-oxobutanoate + NH3 [Penrose 1997]; D-serine + H2O -> ? [Nascimento 2014]; DL-coronamic acid + H2O -> ? [Nascimento 2014]; L-serine + H2O -> ? [Nascimento 2014]; DL-allocoronamic acid and dimethyl-1-aminocyclopropane-1-carboxylic acid are not a functional substrate [Nascimento 2014]
KM in Penicillium citrinum: 4.8 mM for 1-aminocyclopropane-1-carboxylate (pH and temperature not specified in the publication) [Nascimento 2014]
Molecular weight in Penicillium citrinum: 39170 Da [Pramanik 2022]
pI in Penicillium citrinum: 5.56 [Pramanik 2022]
Names used in Penicillium citrinum: ACC deaminase [Nascimento 2014, Pramanik 2022]; AcdS [Nascimento 2014]; ACCD [Pramanik 2022]

Protein in Methylobacterium oryzae: isolated from stem tissues of Oryza sativa [Madhaiyan 2007a]; isolated from stem of Oryza sativa [Madhaiyan 2007b]; studied in [Chinnadurai 2009]
Natural substrates and products in Methylobacterium oryzae: 1-aminocyclopropane-1-carboxylate + H2O -> 2-oxobutyrate + NH3 [Madhaiyan 2007a]; 1-aminocyclopropane-1-carboxylate + H2O -> 2-oxobutyrate + NH3 (the substrate is the direct precursor of ethylene, which is a key component in regulation of root elongation in plants, e.g. Brassica campestris, inoculation of ACC deaminase-containing Methylobacterium oryzae sequesters 1-aminocyclopropane-1-carboxylate exuded from roots. The inhibitory actions of exogenous additions of auxins cannot be ameliorated by bacterial inoculation that reduces ethylene concentration in canola seedlings, overview) [Madhaiyan 2007b]
Substrates and products in Methylobacterium oryzae: 1-aminocyclopropane-1-carboxylate + H2O -> 2-oxobutyrate + NH3 [Madhaiyan 2007b]; 1-aminocyclopropane-1-carboxylate + H2O -> 2-oxobutanoate + NH3 [Chinnadurai 2009]
Specific activity in Methylobacterium oryzae: quantitative determination of ethylene and 1-aminocyclopropane-1-carboxylate content in roots of Brassica campestris [Madhaiyan 2007b]; 0.005 µmol/min/mg (pH and temperature not specified in the publication) [Chinnadurai 2009]
Function in Methylobacterium oryzae: physiological function (ACC deaminase producing bacterial inoculants enhance shoot and root length of rice) [Chinnadurai 2009]
Source tissue in Methylobacterium oryzae: 1-aminocyclopropane-1-carboxylate serves as sole nitrogen source [Madhaiyan 2007a]
Cloning in Methylobacterium oryzae: DNA and amino acid sequence determination and analysis, phylogenetic analysis [Madhaiyan 2007a]
Names used in Methylobacterium oryzae: ACC deaminase [Madhaiyan 2007a, Madhaiyan 2007b, Chinnadurai 2009]; ACCD [Chinnadurai 2009]

Protein in Enterobacter cancerogenus: recovered from the rhizosphere of Jatropha sp., gene acdS [Jha 2012]
Natural substrates and products in Enterobacter cancerogenus: 1-aminocyclopropane-1-carboxylate + H2O -> 2-oxobutanoate + NH3 [Jha 2012]
Cofactors in Enterobacter cancerogenus: pyridoxal 5'-phosphate (tightly bound to the enzyme in the amount of approximately one molecule per subunit) [Jha 2012]
Metals and ions in Enterobacter cancerogenus: MgSO4 (results in highest activity) [Jha 2012]
KM in Enterobacter cancerogenus: 12.5 mM for 1-aminocyclopropane-1-carboxylate (pH 7.5, 30°C) [Jha 2012]
Subunits in Enterobacter cancerogenus: multimer (x * 35000-42000, SDS-PAGE) [Jha 2012]
pH optimum in Enterobacter cancerogenus: 7.5 [Jha 2012]
Temperature optimum in Enterobacter cancerogenus: 28 °C [Jha 2012]
Temperature range in Enterobacter cancerogenus: 25-50 °C (activity range, optimum activity at 28°C, rapid decrease in activity above 30°C, no activity at 60°C) [Jha 2012]
Cloning in Enterobacter cancerogenus: gene acdS, DNA and amino acid sequence determination, phylogenetic analysis using 16S RNA genetic sequence [Jha 2012]
Purification in Enterobacter cancerogenus: native enzyme by ammonium sulfate fractionation, and anion exchange chromatography [Jha 2012]
Names used in Enterobacter cancerogenus: ACC deaminase [Jha 2012]; ACC-deaminase [Jha 2012]; formerly EC 4.1.99.4 [Jha 2012]

Protein in Bacillus cereus: BC_3216 (Q81BE9) [Singh 2015]; G5DCA6 [Gontia-Mishra 2017]
Natural substrates and products in Bacillus cereus: 1-aminocyclopropane-1-carboxylate + H2O -> 2-oxobutanoate + NH3 [Singh 2015, Gontia-Mishra 2017]
Function in Bacillus cereus: evolution (comparative analysis of 1-aminocyclopropane-1-carboxylate (ACC) deaminase in selected plant growth promoting rhizobacteria (PGPR). The sequence and phylogenetic analysis of ACCD producing PGPR species represents the common conserved domain belonging to the tryptophan synthase beta subunit-like PLP-dependent enzymes superfamily and closely related to each other. The predicted homology models of ACCD of PGPR have similar protein structure with similar folds often share similar function. This analysis represents the evolutionary conservation and same biochemical function of ACCD producing plant growth-promoting rhizobacteria) [Singh 2015]; predicted secondary structure and structure homology modelling using the structure of Cyberlindnera saturnus (PDB ID 1j0d) as template [Singh 2015]; physiological function (1-aminocyclopropane-1-carboxylate (ACC) deaminase promotes plant growth by sequestering and cleaving the ethylene precursor ACC to 2-oxobutyrate and ammonium. Many plant growth promoting rhizobacteria producing 1-aminocyclopropane-1-carboxylate (ACC) deaminase as a source of nitrogen has an eminent role in plant nutrition) [Singh 2015]; evolution (ACC deaminase producing plant growth promoting rhizobacteria (PGPR) are isolated from the rhizosphere of Triticum aestivum var. Lok-1 and identified using 16S rRNA gene sequence analysis. Isolates are evaluated for various direct and indirect plant growth promoting (PGP) traits. 38 ACC deaminase producing PGPR are isolated which belonged to 12 distinct genera and falling into four phyla gamma-proteobacteria, beta-proteobacteria, Flavobacteria and Firmicutes. Klebsiella sp. is the most abundant genera and followed by Enterobacter sp.) [Gontia-Mishra 2017]; metabolism (all the PGPR isolates register phosphate and zinc solubilization accompanied by drop in pH of the medium) [Gontia-Mishra 2017]
Cloning in Bacillus cereus: gene acdS, sequence comparisons and phylogenetic analysis [Singh 2015]; gene acdS, DNA and amino acid sequence determination and analysis, genotyping [Gontia-Mishra 2017]
Names used in Bacillus cereus: ACC deaminase [Singh 2015, Gontia-Mishra 2017]; ACCD [Singh 2015]; AcdS [Singh 2015]; BC_3216 [Singh 2015]

References:
[Penrose 1997] Penrose, D.M.; Glick, B.R. Enzymes that regulate ethylene levels - 1-aminocyclopropane-1-carboxylic acid (ACC) deaminase, ACC synthase and ACC oxidase (1997), Indian J. Exp. Biol., 35, 1-17.
[Honma 1978] Honma, M.; Shimomura, T. Metabolism of 1-aminocyclopropane-1-carboxylic acid (1978), Agric. Biol. Chem., 42, 1825-1831.
[Yao 1995] Yao, M.; Horiuchi, A.; Tanaka, I.; Honma, M. Crystallization of 1-aminocyclopropane-1-carboxylic acid deaminase from yeast (1995), Protein Pept. Lett., 2, 305-306.
[Minami 1998] Minami, R.; Uchiyama, K.; Murakami, T.; Kawai, J.; Mikami, K.; Yamada, T.; Yokoi, D.; Ito, H.; Matsui, H.; Honma, M. Properties, sequence, and synthesis in Escherichia coli of 1-aminocyclopropane-1-carboxylate deaminase from Hansenula saturnus (1998), J. Biochem., 123, 1112-1118.
[Shah 1998] Shah, S.; Li, J.; Moffatt, B.A.; Glick, B.R. Isolation and characterization of ACC deaminase genes from two different plant growth-promoting rhizobacteria (1998), Can. J. Microbiol., 44, 833-843.
[Penrose 2001] Penrose, D.M.; Moffatt, B.A.; Glick, B.R. Determination of 1-aminocycopropane-1-carboxylic acid (ACC) to assess the effects of ACC deaminase-containing bacteria on roots of canola seedlings (2001), Can. J. Microbiol., 47, 77-80.
[Jia 2000] Jia, Y.J.; Ito, H.; Matsui, H.; Honma, M. 1-Aminocyclopropane-1-carboxylate (ACC) deaminase induced by ACC synthesized and accumulated in Penicillium citrinum intracellular spaces (2000), Biosci. Biotechnol. Biochem., 64, 299-305.
[Yao 2000] Yao, M.; Ose, T.; Sugimoto, H.; Horiuchi, A.; Nakagawa, A.; Wakatsuki, S.; Yokoi, D.; Murakami, T.; Honma, M.; Tanaka, I. Crystal structure of 1-aminocyclopropane-1-carboxylate deaminase from Hansenula saturnus (2000), J. Biol. Chem., 275, 34557-34565.
[Ose 2003] Ose, T.; Fujino, A.; Yao, M.; Watanabe, N.; Honma, M.; Tanaka, I. Reaction intermediate structures of 1-aminocyclopropane-1-carboxylate deaminase: insight into PLP-dependent cyclopropane ring-opening reaction (2003), J. Biol. Chem., 278, 41069-41076.
[Grichko 2000] Grichko, V.P.; Filby, B.; Glick, B.R. Increased ability of transgenic plants expressing the bacterial enzyme ACC deaminase to accumulate Cd, Co, Cu, Ni, Pb, and Zn (2000), J. Biotechnol., 81, 45-53.
[Shaharoona 2006] Shaharoona, B.; Arshad, M.; Zahir, Z.A. Effect of plant growth promoting rhizobacteria containing ACC-deaminase on maize (Zea mays L.) growth under axenic conditions and on nodulation in mung bean (Vigna radiata L.) (2006), Lett. Appl. Microbiol., 42, 155-159.
[Grichko 2005] Grichko, V.P.; Glick, B.R.; Grishko, V.I.; Pauls, K.P. Evaluation of tomato plants with constitutive, root-specific, and stress-induced ACC deaminase gene expression (2005), Russ. J. Plant Physiol., 52, 359-364.
[Prigent-Combaret 2008] Prigent-Combaret, C. ; Blaha, D.; Pothier, J.F. ; Vial, L.; Poirier, M.-A. ; Wisniewski-Dye, F.; Moenne-Loccoz, Y. Physical organization and phylogenetic analysis of acdR as leucine responsive regulator of the 1-aminocyclopropane-1-carboxylate deaminase gene acdS in phytobeneficial Azospirillum lipoferum 4B and other Proteobacteria (2008), FEMS Microbiol. Ecol., 2008, 1-18.
[Madhaiyan 2007a] Madhaiyan, M.; Kim, B.-Y.; Poonguzhali, S.; Kwon,S.-W.; Song, M.-H.; Ryu, J.-H.; Go, S.-J.; Koo, B.-S.; Sa, T.-M. Methylobacterium oryzae sp. nov., an aerobic, pink-pigmented, facultatively methylotrophic, 1-aminocyclopropane-1-carboxylate deaminase-producing bacterium isolated from rice (2007), Int. J. Syst. Evol. Microbiol., 57, 326-331.
[Shaharoona 2007] Shaharoona, B.; Arshad, M.; Khalid, A. Differential response of etiolated pea seedlings to inoculation with Rhizobacteria capable of utilizing 1-aminocyclopropane-1-carboxylate or L-methionine (2007), J. Microbiol., 45, 15-20.
[Madhaiyan 2007b] Madhaiyan, M.; Poonguzhali, S.; Sa, T. Characterization of 1-aminocyclopropane-1-carboxylate (ACC) deaminase containing Methylobacterium oryzae and interactions with auxins and ACC regulation of ethylene in canola (Brassica campestris) (2007), Planta, 226, 867-876.
[Jalili 2008] Jalili, F.; Khavazi, K.; Pazira, E.; Nejati, A.; Rahmani, H.A.; Sadaghiani, H.R.; Miransari, M. Isolation and characterization of ACC deaminase-producing fluorescent pseudomonads, to alleviate salinity stress on canola (Brassica napus L.) growth (2008), J. Plant Physiol., 166, 667-674.
[Farajzadeh 2010] Farajzadeh, D.; Aliasgharzad, N.; Sokhandan Bashir, N.; Yakhchali, B. Cloning and characterization of a plasmid encoded ACC deaminase from an indigenous Pseudomonas fluorescens FY32 (2010), Curr. Microbiol., 61, 37-43.
[Shahzad 2010] Shahzad, S.; Khalid, A.; Arshad, M.; Tahir, J.; Mahmood, T. Improving nodulation, growth and yield of Cicer arietinum L. through bacterial ACC-deaminase induced changes in root architecture (2010), Eur. J. Soil Biol., 46, 342-347.
[Esquivel-Cote 2010] Esquivel-Cote, R.; Ramํrez-Gama, R.; Tsuzuki-Reyes, G.; Orozco-Segovia, A.; Huante, P. Azospirillum lipoferum strain AZm5 containing 1-aminocyclopropane-1-carboxylic acid deaminase improves early growth of tomato seedlings under nitrogen deficiency (2010), Plant Soil, 337, 65-75.
[Chinnadurai 2009] Chinnadurai, C.; Balachandar, D.; Sundaram, S. Characterization of 1-aminocyclopropane-1-carboxylate deaminase producing methylobacteria from phyllosphere of rice and their role in ethylene regulation (2009), World J. Microbiol. Biotechnol., 25, 1403-1411.
[Jha 2012] Jha, C.K.; Annapurna, K.; Saraf, M. Isolation of Rhizobacteria from Jatropha curcas and characterization of produced ACC deaminase (2012), J. Basic Microbiol., 52, 285-295.
[Fedorov 2013] Fedorov, D.N.; Ekimova, G.A.; Doronina, N.V.; Trotsenko, Y.A. 1-Aminocyclopropane-1-carboxylate (ACC) deaminases from Methylobacterium radiotolerans and Methylobacterium nodulans with higher specificity for ACC (2013), FEMS Microbiol. Lett., 343, 70-76.
[Nascimento 2014] Nascimento, F.; Rossi, M.; Soares, C.; McConkey, B.; Glick, B. New insights into 1-aminocyclopropane-1-carboxylate (ACC) deaminase phylogeny, evolution and ecological significance (2014), PLoS ONE, 9, e99168.
[Singh 2015] Singh, S.; Yadav, S.; Mishra, P.; Maurya, R.; Rana, V.; Yadav, A.; Singh, A.; Ram, G.; Ramteke, P. Comparative analysis of 1-aminocyclopropane-1-carboxylate (ACC) deaminase in selected plant growth promoting rhizobacteria (PGPR) (2015), J. Pure Appl. Microbiol., 9, 1587-1596 .
[Ekimova 2015] Ekimova, G.; Fedorov, D.; Doronina, N.; Trotsenko, Y. 1-Aminocyclopropane-1-carboxylate deaminase of the aerobic facultative methylotrophic actinomycete Amycolatopsis methanolica 239 (2015), Microbiology, 84, 584-586 .
[Gontia-Mishra 2017] Gontia-Mishra, I.; Sapre, S.; Kachare, S.; Tiwari, S. Molecular diversity of 1-aminocyclopropane-1-carboxylate (ACC) deaminase producing PGPR from wheat (Triticum aestivum L.) rhizosphere (2017), Plant Soil, 414, 213-227 .
[Pramanik 2022] Pramanik, K.; Mandal, N.C. Structural heterogeneity assessment among the isoforms of fungal 1-aminocyclopropane-1-carboxylic acid (ACC) deaminase a comparative in silico perspective (2022), J. Genet. Eng. Biotechnol., 20, 18.